Caption: Sesquiterpene lactone metabolism in the Asteraceae family. A, Characterized sesquiterpene oxidases in the biosynthetic pathways of sesquiterpene lactones in the Asteraceae subfamilies. Among these sesquiterpene oxidases, amorphadiene oxidase (AMO) occurs in a single species, Artemisia annua of the Asteroideae subfamily, while germacrene A oxidase (GAO) is present in six species in four subfamilies (underlined). Bootstrap values are given at each node. B, Oxidation of sesquiterpenes in the biosynthetic pathways of sesquiterpene lactones. In artemisinin biosynthesis (left), amorphadiene is oxidized by AMO to form artemisinic aldehyde (a biological precursor of artemisinin) and further to artemisinic acid, which can be chemically converted to artemisinin (dashed arrow). Costunolide biosynthesis (right) is considered the general sesquiterpene lactone pathway in the Asteraceae. ADS, Amorphadiene synthase; GAS, germacrene A synthase; DBR, double-bond reductase; COS, costunolide synthase.
Paper: Catalytic Plasticity of Germacrene A Oxidase Underlies Sesquiterpene Lactone Diversification. Trinh-Don Nguyen, et al. Plant Physiol. 2019 Nov;181(3):945-960. PMC6836840, F1
Pathway figure: Sesquiterpene lactone metabolism in the Asteraceae family
